MNXR162157: Phospholipase D (18:1(9Z)/18:0) (phosphatidylcholine)

Reaction: 1-9-octadecenoyl-2-octadecanoyl-sn-glycerol-3-phosphate (MNXM1093554) + choline (MNXM90) = Phosphatidylcholine(18:1(9Z)/18:0) (MNXM1093765) + H2O (WATER)
Not balanced or not checked.
Compounds:
- 1-9-octadecenoyl-2-octadecanoyl-sn-glycerol-3-phosphate (MNXM1093554; biggM:pa1819Z180)
- choline (MNXM90; chebi:15354), C5H14NO, charge 1, SMILES C[N+](C)(C)CCO
- Phosphatidylcholine(18:1(9Z)/18:0) (MNXM1093765; biggM:pc1819Z180)
- H2O (WATER; mnx:WATER), H2O, charge 0, SMILES [H]O[H]

The same reaction in each source database:
- BiGG PLDPC_OLE_STC_c (Phospholipase D (18:1(9Z)/18:0) (phosphatidylcholine)): Choline C5H14NO + H+ + 1-9-octadecenoyl-2-octadecanoyl-sn-glycerol-3-phosphate = H2O H2O + Phosphatidylcholine(18:1(9Z)/18:0)
